Diflufenican: biotransformation pathway (enviPath, EAWAG-SOIL)

The environmental fate of diflufenican was investigated in a number of laboratory studies using either 2,4-difluorophenyl, 3-trifluoromethylphenyl or pyridine ring labelled material. Results of the laboratory aerobic route and rate of degradation studies carried out at 10, 20 or 22°C are available for six different soils. Two major metabolites (>10 % AR) were detected in aerobic conditions. They were identified as AE B107137 (2-(3-trifluoromethylphenoxy)nicotinic acid) which peaked at 16.78 % AR after 180 days at 10°C and as AE 0542291 (2-(3- trifluoromethylphenoxy)-nicotinamide) which peaked at 26.26 % AR after 320 days at 20°C. An additional minor metabolite peaked at 1.5 % AR after 52 weeks and was identified as metabolite 4 (3-hydroxymethyl-2-(3-trifluoromethylphenoxy)pyridine). Mineralisation to CO2 occurred up to 43.6 % AR and unextracted residues accounted up to 31 % after 120 days in silty clay loam for 3-trifluoromethylphenyl ring labelled diflufenican. Marginally lower levels of CO2 and unextracted residues were formed in studies preformed with the other two label positions, with levels between approximately 15 and 20% at 120 d.